Published model iRS1597: Glutathione metabolism
Organism: Arabidopsis thaliana
8 reactions and 20 genes.
The model file names no subsystems; reactions are grouped by the subsystem or pathway that their identifiers have in BiGG, VMH, KEGG or MetaCyc, so a group may be only a fragment of its pathway.

1. glutathione:L-amino-acid 5-glutamyltransferase
   Cys-Gly + (5-L-Glutamyl)-L-amino acid => Glutathione + L-Amino acid  (cytoplasm)
   Genes: GGT1 [AT4G39640]

2. RX:glutathione R-transferase
   Glutathione + RX => Halide + R-S-Glutathione  (cytoplasm)
   Genes: GSTF7 [AT1G02920] or GSTF5 [AT1G02940] or GSTF4 [AT1G02950] or AT1G65820 or GSTF3 [AT2G02930] or GSTU6 [AT2G29440] or GSTU4 [AT2G29460] or GSTU2 [AT2G29480] or GSTU1 [AT2G29490] or GSTF9 [AT2G30860] or GSTF8 [AT2G47730] or GSTF11 [AT3G03190] or GSTU27 [AT3G43800]

3. (5-Glutamyl)-peptide:amino-acid 5-glutamyltransferase
   H2O + R-S-Glutathione => L-Glutamate + R-S-Cysteinylglycine  (cytoplasm)
   Genes: GGT1 [AT4G39640]

4. 5-oxo-L-proline amidohydrolase (ATP-hydrolysing)
   ADP + Orthophosphate + L-Glutamate + 4 H+ => 2 H2O + ATP + 5-Oxoproline  (cytoplasm)
   Genes: OXP1 [AT5G37830]

5. R04951_c
   H2O + R-S-Cysteinylglycine => Glycine + S-Substituted L-cysteine  (cytoplasm)
   Genes: LAP1 [AT2G24200]

6. S-adenosylmethioninamine:cadaverine 3-aminopropyltransferase
   5'-Methylthioadenosine + Aminopropylcadaverine => S-Adenosylmethioninamine + Cadaverine  (cytoplasm)
   Genes: SPDS1 [AT1G23820] or SPDS2 [AT1G70310]

7. 2'-deoxyribonucleoside-diphosphate:trypanothione-disulfide
   Trypanothione + Ribonucleoside diphosphate => H2O + Trypanothione disulfide + 2'-Deoxyribonucleoside diphosphate  (cytoplasm)
   Genes: RNR1 [AT2G21790] and TSO2 [AT3G27060]

8. 2'-deoxyribonucleoside-diphosphate:tryparedoxin-disulfide
   Ribonucleoside diphosphate + Tryparedoxin => H2O + 2'-Deoxyribonucleoside diphosphate + Tryparedoxin disulfide  (cytoplasm)
   Genes: RNR1 [AT2G21790] and TSO2 [AT3G27060]

Genes: OXP1, GGT1, GSTF7, GSTF5, GSTF4, AT1G65820, GSTF3, GSTU6, GSTU4, GSTU2, GSTU1, GSTF9, GSTF8, GSTF11, GSTU27, LAP1, SPDS1, SPDS2, RNR1, TSO2